Organism: Saccharomyces cerevisiae S288C
Source: YMDB

## Proteins
Probable phospholipid-transporting ATPase DNF2 (DNF2, YDR093W, Q12675); Probable phospholipid-transporting ATPase DNF1 (DNF1, YER166W, P32660); Phosphatidylethanolamine N-methyltransferase (PEM1, YGR157W, P05374); Methylene-fatty-acyl-phospholipid synthase (OPI3, YJR073C, P05375); Alkylphosphocholine resistance protein LEM3 (LEM3, YNL323W, P42838); A0A0D4 (A0A0D4)

## Metabolites
Adenosine triphosphate; S-Adenosylhomocysteine; S-Adenosylmethionine; S-Adenosyl-L-methionine; hydron; water; phosphate; ADP; PA(16:0/16:1(9Z)); PC(14:0/0:0); PE(14:0/0:0); PI(14:0/14:0); Lyso-PI(14:0/0:0); Lyso-PI(0:0/14:0); Lyso-PS(14:0/0:0)2-azaniumyl-3-{[2-hydroxy-3-(tetradecanoyloxy)propyl phosphono]oxy}propanoateC20H39NO9P; Lyso-PS(0:0/14:0); PC(14:0/14:0); PE-NMe2(14:0/14:0); PE-NMe(14:0/14:0); PE(14:0/14:0); PS(14:0/14:0)

## Reactions of these enzymes among the pathway's metabolites
1. Adenosine triphosphate + water + PC(14:0/0:0) => ADP + phosphate + PC(14:0/0:0); enzyme: Probable phospholipid-transporting ATPase DNF2 (DNF2), Probable phospholipid-transporting ATPase DNF1 (DNF1), Alkylphosphocholine resistance protein LEM3 (LEM3)
2. Adenosine triphosphate + water + PE(14:0/0:0) => ADP + phosphate + PE(14:0/0:0); enzyme: Probable phospholipid-transporting ATPase DNF2 (DNF2), Probable phospholipid-transporting ATPase DNF1 (DNF1), Alkylphosphocholine resistance protein LEM3 (LEM3)
3. Lyso-PI(14:0/0:0) + Adenosine triphosphate + water => Lyso-PI(14:0/0:0) + ADP + phosphate; enzyme: Probable phospholipid-transporting ATPase DNF2 (DNF2), Probable phospholipid-transporting ATPase DNF1 (DNF1), Alkylphosphocholine resistance protein LEM3 (LEM3)
4. Lyso-PS(0:0/14:0) + Adenosine triphosphate + water => Lyso-PS(0:0/14:0) + ADP + phosphate; enzyme: Probable phospholipid-transporting ATPase DNF2 (DNF2), Probable phospholipid-transporting ATPase DNF1 (DNF1), Alkylphosphocholine resistance protein LEM3 (LEM3)
5. Adenosine triphosphate + water + Lyso-PI(0:0/14:0) => ADP + phosphate + Lyso-PI(0:0/14:0); enzyme: Probable phospholipid-transporting ATPase DNF2 (DNF2), Probable phospholipid-transporting ATPase DNF1 (DNF1), Alkylphosphocholine resistance protein LEM3 (LEM3)
6. PE(14:0/14:0) + S-Adenosyl-L-methionine => PE-NMe(14:0/14:0) + hydron + S-Adenosylhomocysteine; enzyme: Phosphatidylethanolamine N-methyltransferase (PEM1)
7. PE-NMe(14:0/14:0) + S-Adenosyl-L-methionine => PE-NMe2(14:0/14:0) + S-Adenosylhomocysteine + hydron; enzyme: Methylene-fatty-acyl-phospholipid synthase (OPI3)
8. PE-NMe2(14:0/14:0) + S-Adenosyl-L-methionine => S-Adenosylhomocysteine + hydron + PC(14:0/14:0); enzyme: Methylene-fatty-acyl-phospholipid synthase (OPI3)
9. PE-NMe2(14:0/14:0) + S-Adenosylmethionine => S-Adenosylhomocysteine + Hydrogen Ion + PC(14:0/14:0); enzyme: Methylene-fatty-acyl-phospholipid synthase (OPI3)
10. PE-NMe(14:0/14:0) + S-Adenosylmethionine => PE-NMe2(14:0/14:0) + S-Adenosylhomocysteine + Hydrogen Ion; enzyme: Methylene-fatty-acyl-phospholipid synthase (OPI3)
11. PE(14:0/14:0) + S-Adenosylmethionine => PE-NMe(14:0/14:0) + Hydrogen Ion + S-Adenosylhomocysteine; enzyme: Phosphatidylethanolamine N-methyltransferase (PEM1)

Pathway: Lysolipid incorporation into Mitochondria (PW002531)